SUPT6H: innate immunity interactions
Curated in InnateDB. Organism: Homo sapiens.

- BMI1 interacts with SUPT6H (physical association). coimmunoprecipitation, epithelial cell, prostate gland, PMID 24457600; affinity chromatography technology, PMID 24457600